Automatic matches of the figure's words to Homo sapiens gene names (unchecked): PAM, CSK, CD14, TLR4, TLR1, TLR2, SYK, TLR9

Caption: Multiple different pattern recognition receptors (PRRs) have been reported to trigger Calcineurin–NFAT signalling upon ligand binding. In particular, TLRs and C‐type lectin receptors (CLR) play critical roles in NFAT activation during innate immune responses. The observation that LPS exposure can stimulate NFAT‐mediated IL‐2 expression focused the majority of early research on the role of TLR4 (Granucci et al, , ). The LPS co‐receptor CD14 was later also reported to promote Calcineurin–NFAT activation via recruitment of Syk (Zanoni et al, ). In mast cells, heterodimers of TLR1‐TLR2 recognize Pam3 CSK 4 and drive the recruitment of Fc‐γ receptor which contains ITAM motifs (Jin et al, ). TLR9 can also promote NFAT activation upon exposure to Aspergillus fumigatus conidia in acidified endosomes, which results in recruitment of BTK, activation of PLCγ followed by increase in intracellular calcium concentration and NFAT translocation to the nucleus (Herbst et al, ). Alternatively, Syk recruitment, PLCγ activation and nuclear localization of NFAT can instead be induced by ligand binding of ITAM‐containing CLRs such as Dectin‐1 (Goodridge et al, ), macrophage‐inducible Ca2+‐dependent lectin (Mincle) (Yamasaki et al, ) and CLEC‐2 (Mourao‐Sa et al, ; Severin et al, ).
Paper: Calcineurin–NFAT signalling in myeloid leucocytes: new prospects and pitfalls in immunosuppressive therapy. Kamila Bendickova, et al. EMBO Mol Med. 2017 Aug;9(8):990-999. PMC5538425, F1
Pathway figure: Calcineurin–NFAT signalling in myeloid leucocytes: new prospects and pitfalls in immunosuppressive therapy
